Organism: Salmonella newport (strain SL254)

Sub-pathway: L-leucine from 3-methyl-2-oxobutanoate
Step 1 of 4: 2-isopropylmalate synthase, gene leuA (SNSL254_A0125), UniProt B4SU36, EC 2.3.3.13
  3-methyl-2-oxobutanoate + acetyl-CoA + H2O = (2S)-2-isopropylmalate + CoA + H(+) [RHEA:21524]
  Cofactors: Mn(2+)
  Location: Cytoplasm
  Evidence for the pathway: by sequence model

Pathway: L-leucine biosynthesis (amino-acid biosynthesis) in Salmonella newport (strain SL254).
